A KEGG ortholog group

[Reactions catalysed]
N-Octanoylanthranilate + H2O <=> Anthranilate + Octanoic acid (R13728)

[Pathways]
Phenazine biosynthesis (map00405)
Metabolic pathways (map01100)
Biosynthesis of secondary metabolites (map01110)

[Modules]
PQS (Pseudomonas quinolone signal) degradation, HHQ => PQS => anthranilate (M01066)

The ortholog described above: N-octanoylanthranilate hydrolase
KEGG ortholog K29173
Symbol: aqdA
EC: 3.5.1.-

[Cross-references]
COG: COG2272

[References]
Birmes FS et al. Mycobacterium abscessus subsp. abscessus Is Capable of Degrading Pseudomonas  aeruginosa Quinolone Signals. Front Microbiol 8:339 (2017) doi:10.3389/fmicb.2017.00339
Muller C et al. Rhodococcus erythropolis BG43 Genes Mediating Pseudomonas aeruginosa Quinolone Signal Degradation and Virulence Factor Attenuation. Appl Environ Microbiol 81:7720-9 (2015) doi:10.1128/AEM.02145-15
